Emergence of Hydrogen Sulfide as an Endogenous Gaseous Signaling Molecule in Cardiovascular Disease
Emergence of Hydrogen Sulfide as an Endogenous Gaseous Signaling Molecule in Cardiovascular Disease. David J. Polhemus, et al. Circ Res. ;114(4):730-737. PMC3951140, F4

Proposed actions of CSE derived H2S under normal conditions and in the setting of cardiovascular disease. H2S is a potent regulator of cellular redox status that limits oxidative stress thereby preserving eNOS function and promoting nitric oxide (NO) production. Diminished endogenous H2S results in profound oxidative stress, reduced BH4 levels and dysfunctional eNOS (i.e., eNOS uncoupling). Reduced nitric oxide levels exacerbate cardiovascular pathology.
